Reaction: H2O + AMP <-> Phosphate + Adenosine (SABIO-RK)

Boophilus microplus: 5'-nucleotidase (EC 3.1.3.5), P52307. Source: Purification and properties of a novel nucleotide-hydrolysing enzyme (5'-nucleotidase) from Boophilus microplus (PMID 2539105).
  - H2O + AMP => Adenosine + Phosphate; rate law Michaelis-Menten; pH 7.5, 25 °C; Km(AMP) 3e-07 M, concentration(AMP) 0 to 5e-05 M, Vmax 0.0001567 mol s^-1 g^-1
Bos taurus: 5'-nucleotidase (EC 3.1.3.5). Source: Biochemical and mass spectrometric characterization of soluble ecto-5'-nucleotidase from bull seminal plasma (PMID 12608891).
  - AMP + H2O => Adenosine + Phosphate; tissue prostate fluid; rate law Michaelis-Menten; pH 7.5, 37 °C; Km(AMP) 0.00011 ± 5e-06 M, concentration(unknown compound) 1.6e-05 to 2.6e-05 mg/ml, Vmax 7.467e-05 ± 4.833e-06 katal g^-1, Vmax/Km(AMP) 0.6787 ± 0.09917 katal M^-1 g^-1
  - H2O + AMP => Adenosine + Phosphate; tissue prostate fluid; rate law Michaelis-Menten; pH 7.5, 37 °C; Km(AMP) 6e-05 ± 6e-06 M, concentration(unknown compound) 1.6e-05 to 2.6e-05 mg/ml, Vmax/Km(AMP) 10.69 ± 0.266 katal M^-1 g^-1, Vmax 0.0006392 ± 0.0001008 katal g^-1
  - H2O + AMP => Adenosine + Phosphate; tissue prostate fluid; rate law Michaelis-Menten; pH 7.5, 37 °C; concentration(unknown compound) 1.6e-05 to 2.6e-05 mg/ml, Km(AMP) 0.00011 ± 5e-06 M, Vmax/Km(AMP) 5.75 ± 0.2205 katal M^-1 g^-1, Vmax 0.0006325 ± 8.484e-05 katal g^-1
  - H2O + AMP => Phosphate + Adenosine; tissue prostate fluid; rate law Michaelis-Menten; pH 7.5, 37 °C; Vmax 0.0004558 ± 4.75e-05 katal g^-1, Vmax/Km(AMP) 7.597 ± 0.2965 katal M^-1 g^-1, concentration(unknown compound) 1.6e-05 to 2.6e-05 mg/ml, Km(AMP) 6e-05 ± 6e-06 M
Bos taurus: 5'-nucleotidase (EC 3.1.3.5), NT5E (Q05927). Source: Purification and properties of bovine liver plasma membrane 5' nucleotidase (PMID 6317380).
  - H2O + AMP => Adenosine + Phosphate; tissue liver; pH 7.4, 37 °C; Km(AMP) 9.87e-05 M, concentration(unknown compound) 0.0925 mg/ml, Vmax 6.833e-06 mol s^-1 g^-1, concentration(AMP) 1e-05 to 0.001 M
  - H2O + AMP => Adenosine + Phosphate; tissue liver; pH 7.4, 37 °C; concentration(AMP) 1e-05 to 0.001 M, concentration(unknown compound) 0.0001 mg/ml, Km(AMP) 1.53e-05 M, Vmax 0.0026 mol s^-1 g^-1
  - AMP + H2O => Phosphate + Adenosine; tissue liver; inhibited by Concanavalin A; rate law Noncompetitive inhibition; pH 7.4, 37 °C; concentration(unknown compound) 0.065 mg/ml, concentration(AMP) 1e-05 to 0.001 M, Ki(Concanavalin A) 1e-07 M, concentration(Concanavalin A) 0.01 to 0.025 mg/ml
  - AMP + H2O => Adenosine + Phosphate; tissue liver; inhibited by Concanavalin A; rate law Noncompetitive inhibition; pH 7.4, 37 °C; concentration(Concanavalin A) 0.01 to 0.025 mg/ml, concentration(unknown compound) 6.5e-05 mg/ml, Ki(Concanavalin A) 1.85e-07 M, concentration(AMP) 1e-05 to 0.001 M
  - AMP + H2O => Adenosine + Phosphate; tissue liver; inhibited by Agglutinin; rate law Noncompetitive inhibition; pH 7.4, 37 °C; concentration(Agglutinin) 0.1 to 0.2 mg/ml, concentration(AMP) 1e-05 to 0.001 M, Ki(Agglutinin) 5.38e-06 M, concentration(unknown compound) 0.065 mg/ml
  - H2O + AMP => Phosphate + Adenosine; tissue liver; inhibited by Agglutinin; rate law Noncompetitive inhibition; pH 7.4, 37 °C; concentration(Agglutinin) 0.1 to 0.2 mg/ml, Ki(Agglutinin) 2.55e-05 M, concentration(AMP) 1e-05 to 0.001 M, concentration(unknown compound) 6.5e-05 mg/ml
  - AMP + H2O => Adenosine + Phosphate; tissue liver; inhibited by Agglutinin; rate law Noncompetitive inhibition; pH 7.4, 37 °C; concentration(unknown compound) 0.065 mg/ml, Ki(Agglutinin) 1.18e-05 M, concentration(Agglutinin) 0.1 to 0.2 mg/ml, concentration(AMP) 1e-05 to 0.001 M
  - AMP + H2O => Adenosine + Phosphate; tissue liver; inhibited by Agglutinin; rate law Noncompetitive inhibition; pH 7.4, 37 °C; Ki(Agglutinin) 7.33e-06 M, concentration(unknown compound) 6.5e-05 mg/ml, concentration(AMP) 1e-05 to 0.001 M, concentration(Agglutinin) 0.1 to 0.2 mg/ml
  - H2O + AMP => Phosphate + Adenosine; tissue liver; inhibited by Ni2+; rate law Noncompetitive inhibition; pH 7.4, 37 °C; concentration(AMP) 0.001 M, Ki(Ni2+) 0.0057 M, concentration(Ni2+) 0 to 0.02 M
  - AMP + H2O => Phosphate + Adenosine; tissue liver; inhibited by Co2+; rate law Noncompetitive inhibition; pH 7.4, 37 °C; concentration(Co2+) 0 to 0.02 M, concentration(AMP) 0.001 M, Ki(Co2+) 0.02 M
  - AMP + H2O => Phosphate + Adenosine; tissue liver; inhibited by Zn2+; rate law Noncompetitive inhibition; pH 7.4, 37 °C; concentration(AMP) 0.001 M, concentration(Zn2+) 0 to 0.02 M, Ki(Zn2+) 0.00021 M
Drosophila melanogaster: 5'-nucleotidase (EC 3.1.3.5), cN-IIIB (Q9W197). Source: Identification of Drosophila and human 7-methyl GMP-specific nucleotidases (PMID 23223233).
  - H2O + AMP => Phosphate + Adenosine; rate law Substrate inhibition; recombinant; pH 7.5, 25 °C; Ki(AMP) 0.0021 M, kcat/Km(AMP) 1e+04 M^-1 s^-1, Km(AMP) 3.2e-05 M, concentration(unknown compound) 1.38e-08 to 5.5e-08 M, concentration(AMP) 4e-06 to 0.003 M, kcat 0.28 s^-1, Vmax 8.167e-06 mol s^-1 g^-1
Escherichia coli: acid phosphatase (EC 3.1.3.2), aphA (P0AE22). Source: Biochemical characterization of the class B acid phosphatase (AphA) of Escherichia coli MG1655 (PMID 16297670).
  - H2O + AMP => Phosphate + Adenosine; rate law Michaelis-Menten; recombinant; pH 6, 37 °C; Km(AMP) 3e-06 M, kcat/Km(AMP) 7.6e+06 M^-1 s^-1, kcat 23 s^-1, concentration(unknown compound) 1.42e-08 M
Escherichia coli: 5'-nucleotidase (EC 3.1.3.5).
  - AMP + H2O => Phosphate + Adenosine; rate law Michaelis-Menten; pH 7, 37 °C; Km(AMP) 0.00032 ± 4e-05 M, concentration(Mn2+) 0.0005 M, Vmax 0.0001667 ± 1.017e-05 mol s^-1 g^-1, concentration(AMP) 5e-06 to 0.002 M, kcat/Km(AMP) 1.53e+04 M^-1 s^-1, concentration(unknown compound) 0.00125 to 0.01 mg/ml, kcat 4.9 ± 0.3 s^-1
Escherichia coli: 5'-nucleotidase (EC 3.1.3.5), ushA (P07024). Source: A large hinge bending domain rotation is necessary for the catalytic function of Escherichia coli 5`-nucleotidase (PMID 15709736).
  - AMP + H2O => Adenosine + Phosphate; activated by CoCl2; rate law Substrate inhibition; pH 7.5, 25 °C; concentration(AMP) 0 to 0.0065 M, concentration(CoCl2) 0.005 M, kcat 750 ± 18 s^-1, kcat/Km(AMP) 1.01e+07 M^-1 s^-1, Ki(AMP) 0.023 ± 0.004 M, Km(AMP) 7.4e-05 ± 8e-06 M
  - H2O + AMP => Phosphate + Adenosine; activated by CoCl2; concentration(AMP) 0 to 0.0065 M, kcat 313 ± 9 s^-1, Ki(AMP) 0.006 ± 0.001 M, Km(AMP) 1.1e-05 ± 2e-06 M, concentration(CoCl2) 0.005 M, kcat/Km(AMP) 2.85e+07 M^-1 s^-1
Glycine max: acid phosphatase (EC 3.1.3.2), PAP (Q09131). Source: Binuclear metal centers in plant purple acid phosphatases: Fe-Mn in sweet potato and Fe-Zn in soybean (PMID 10510276).
  - AMP + H2O => Phosphate + Adenosine; tissue seed; cofactor Fe3+, Zn2+; 25 °C; kcat 74 ± 3 s^-1, kcat/Km(AMP) 8.2e+06 M^-1 s^-1, Km(AMP) 9e-06 ± 1e-06 M
Helicobacter pylori: 5'-nucleotidase (EC 3.1.3.5), hppA (Q6UC93). Source: The class C acid phosphatase of Helicobacter pylori is a 5' nucleotidase (PMID 14680961).
  - H2O + AMP => Phosphate + Adenosine; activated by Cu2+; rate law Michaelis-Menten; recombinant; pH 4.6, 37 °C; concentration(Cu2+) 0.0001 M, Vmax 6.083e-06 mol s^-1 g^-1, concentration(AMP) 2e-05 to 0.01 M, Km(AMP) 0.00106 ± 0.00018 M
Homo sapiens: alkaline phosphatase (EC 3.1.3.1). Source: Partial purification and some properties of human liver alkaline phosphatase (PMID 945751).
  - H2O + AMP => Phosphate + Adenosine; tissue liver; pH 10, 37 °C; Km(AMP) 0.00052 M, specific enz. activity 0.0004717 mol s^-1 g^-1
  - AMP + H2O => Adenosine + Phosphate; tissue liver; pH 8.5, 37 °C; Km(AMP) 2.13e-05 M, specific enz. activity 0.0001417 mol s^-1 g^-1
Homo sapiens: alkaline phosphatase (EC 3.1.3.1), ALPI (P09923). Source: Partial purification of human intestinal alkaline phosphatase with affinity chromotography. Some properties and interaction of concanavalin A with alkaline phosphatase (PMID 823966).
  - H2O + AMP => Adenosine + Phosphate; tissue intestine; pH 8.5, 37 °C; Vmax 1.7e-05 mol s^-1 g^-1, Km(AMP) 6.51e-05 M
  - H2O + AMP => Adenosine + Phosphate; tissue intestine; pH 10, 37 °C; Km(AMP) 0.00049 M, Vmax 7.533e-05 mol s^-1 g^-1
Homo sapiens: 5'-nucleotidase (EC 3.1.3.5). Source: Human placental cytoplasmic 5'-nucleotidase. Kinetic properties and inhibition (PMID 3001058).
  - AMP + H2O => Phosphate + Adenosine; tissue placenta; rate law Michaelis-Menten; pH 7.4, 37 °C; concentration(AMP) 5e-06 to 0.0001 M, concentration(unknown compound) 0.001 mg/ml, Vmax 0.0002 mol s^-1 g^-1, Km(AMP) 1.8e-05 M
  - AMP + H2O => Phosphate + Adenosine; tissue placenta; inhibited by ATP; rate law Competitive inhibition; pH 7.4, 37 °C; Ki(ATP) 0.0001 M, concentration(ATP) 0.00015 to 0.001 M, concentration(AMP) 5e-06 to 0.0005 M, concentration(unknown compound) 0.001 mg/ml
  - AMP + H2O => Adenosine + Phosphate; tissue placenta; rate law Noncompetitive product inhibition; pH 7.4, 37 °C; concentration(AMP) 5e-06 to 0.0005 M, concentration(unknown compound) 0.001 mg/ml, Ki(Phosphate) 0.042 M, concentration(Phosphate) 0 to 0.1 M, Ki(Phosphate) 0.016 M
  - AMP + H2O => Phosphate + Adenosine; tissue placenta; cofactor Mg2+; rate law Michaelis-Menten; pH 7.4, 37 °C; Vmax 0.0002 mol s^-1 g^-1, Km(AMP) 1.4e-05 M, concentration(Mg2+) 0.0001 to 0.0051 M, concentration(AMP) 5e-06 to 0.0001 M, concentration(unknown compound) 0.001 mg/ml
  - AMP + H2O => Adenosine + Phosphate; tissue placenta; cofactor Mg2+; rate law Michaelis-Menten; pH 7.4, 37 °C; concentration(unknown compound) 0.001 mg/ml, concentration(AMP) 2e-06 to 2e-05 M, Km(Mg2+) 0.006 M, concentration(Mg2+) 0.0001 to 0.0051 M
  - H2O + AMP => Adenosine + Phosphate; tissue placenta; inhibited by IMP; rate law Inhibition; pH 7.4, 37 °C; concentration(AMP) 2e-05 M, Ki(IMP) 2.2e-05 M
Homo sapiens: 5'-nucleotidase (EC 3.1.3.5), ACP3 (P15309). Source: The Role of Neuraminic Acid in the Stability and Enzymatic Activity of Acid Phosphatase of the Human Prostate Gland (PMID 5529499).
  - H2O + AMP => Adenosine + Phosphate; tissue prostate; rate law Michaelis-Menten; pH 5.5, 37 °C; Km(AMP) 0.00185 M, Vmax 0.0095 mg/ml
  - AMP + H2O => Adenosine + Phosphate; tissue prostate; rate law Michaelis-Menten; pH 5.5, 37 °C; Km(AMP) 0.00105 M, Vmax 0.00425 mg/ml
Homo sapiens: 5'-nucleotidase (EC 3.1.3.5), NT5C3B (Q969T7). Source: Identification of Drosophila and human 7-methyl GMP-specific nucleotidases (PMID 23223233).
  - H2O + AMP => Phosphate + Adenosine; rate law Michaelis-Menten; recombinant; pH 7.5, 37 °C; concentration(AMP) 4e-06 to 0.003 M, concentration(unknown compound) 2.9e-08 to 2.51e-07 M, kcat 0.04 s^-1, Km(AMP) 0.000456 M, kcat/Km(AMP) 100 M^-1 s^-1, Vmax 1.167e-06 mol s^-1 g^-1
Homo sapiens: 5'-nucleotidase (EC 3.1.3.5), NT5C1B (Q96P26). Source: Activity profiles of deoxynucleoside kinases and 5`-nucleotidases in cultured adipocytes and myoblastic cells: insights into mitochondrial toxicity of nucleoside analogs (PMID 15748706).
  - AMP + H2O => Phosphate + Adenosine; tissue CEM cell; specific enz. activity 7.467e-09 ± 2.333e-10 mol s^-1 g^-1, concentration(AMP) 0.0002 M, concentration(Enzyme) 0.08 to 0.2 mg/ml
Ipomoea batatas: acid phosphatase (EC 3.1.3.2), PAP1 (Q9SE00). Source: Binuclear metal centers in plant purple acid phosphatases: Fe-Mn in sweet potato and Fe-Zn in soybean (PMID 10510276).
  - AMP + H2O => Phosphate + Adenosine; tissue tuber; cofactor Mn2+, Fe3+; 25 °C; Km(AMP) 0.00036 ± 3e-05 M, kcat 230 ± 2 s^-1, kcat/Km(AMP) 4e+05 M^-1 s^-1
Methanocaldococcus jannaschii: enzyme, patS (Q58378). Source: The Methanocaldococcus jannaschii protein Mj0968 is not a P-type ATPase (PMID 12753900).
  - AMP + H2O => Phosphate + Adenosine
Mus musculus: Phosphoric monoester hydrolases (EC 3.1.3), Mdp1 (Q9D967). Source: MDP-1: A novel eukaryotic magnesium-dependent phosphatase (PMID 10889041).
  - H2O + AMP => Adenosine + Phosphate; cofactor Mg2+; rate law Michaelis-Menten; recombinant; pH 5.5, 37 °C; Km(AMP) 0.026 M, concentration(Mg2+) 0.008 M, Vmax 4.8 s^-1
Mus musculus: 5'-nucleotidase (EC 3.1.3.5), Nt5c1b (Q91YE9). Source: Activity profiles of deoxynucleoside kinases and 5`-nucleotidases in cultured adipocytes and myoblastic cells: insights into mitochondrial toxicity of nucleoside analogs (PMID 15748706).
  - H2O + AMP => Phosphate + Adenosine; tissue 3T3-L1 cell; concentration(AMP) 0.0002 M, specific enz. activity 1.268e-08 ± 2.833e-10 mol s^-1 g^-1, concentration(Enzyme) 0.08 to 0.2 mg/ml
Mycoplasma arthritidis: 5'-nucleotidase (EC 3.1.3.5). Source: Distribution of ecto 5'-nucleotidase on Mycoplasma species associated with arthritis (PMID 11040429).
  - H2O + AMP => Phosphate + Adenosine; activated by Mg2+; rate law Michaelis-Menten; pH 8.5, 37 °C; Km(AMP) 1e-06 M, concentration(AMP) 1e-06 to 4e-05 M, concentration(Mg2+) 0.02 M
Mycoplasma fermentans: 5'-nucleotidase (EC 3.1.3.5). Source: Distribution of ecto 5'-nucleotidase on Mycoplasma species associated with arthritis (PMID 11040429).
  - H2O + AMP => Phosphate + Adenosine; activated by Mg2+; rate law Michaelis-Menten; pH 8.5, 37 °C; concentration(Mg2+) 0.02 M, Km(AMP) 1.8e-06 M, concentration(AMP) 1e-06 to 4e-05 M
  - H2O + AMP => Phosphate + Adenosine; activated by Mg2+; rate law Michaelis-Menten; pH 8.5, 37 °C; concentration(AMP) 1e-06 to 4e-05 M, Km(AMP) 2.6e-06 M, concentration(Mg2+) 0.02 M
  - AMP + H2O => Adenosine + Phosphate; activated by Mg2+; rate law Michaelis-Menten; pH 8.5, 37 °C; Km(AMP) 4.1e-06 M, concentration(Mg2+) 0.02 M, concentration(AMP) 1e-06 to 4e-05 M
  - H2O + AMP => Phosphate + Adenosine; activated by Mg2+; rate law Michaelis-Menten; pH 8.5, 37 °C; Km(AMP) 2.6e-06 M, concentration(AMP) 1e-06 to 4e-05 M, concentration(Mg2+) 0.02 M
  - AMP + H2O => Phosphate + Adenosine; activated by Mg2+; rate law Michaelis-Menten; pH 8.5, 37 °C; concentration(AMP) 1e-06 to 4e-05 M, Km(AMP) 2.6e-06 M, concentration(Mg2+) 0.02 M
  - AMP + H2O => Adenosine + Phosphate; activated by Mg2+; rate law Michaelis-Menten; pH 8.5, 37 °C; concentration(AMP) 1e-06 to 4e-05 M, Km(AMP) 2.2e-06 M, concentration(Mg2+) 0.02 M
  - AMP + H2O => Adenosine + Phosphate; activated by Mg2+; rate law Michaelis-Menten; pH 8.5, 37 °C; concentration(AMP) 1e-06 to 4e-05 M, concentration(Mg2+) 0.02 M, Km(AMP) 1.04e-05 M
  - H2O + AMP => Adenosine + Phosphate; activated by Mg2+; rate law Michaelis-Menten; pH 8.5, 37 °C; concentration(Mg2+) 0.02 M, concentration(AMP) 1e-06 to 4e-05 M, Km(AMP) 4.2e-06 M
Mycoplasma pulmonis: 5'-nucleotidase (EC 3.1.3.5), MYPU_0550 (Q98RF4). Source: Distribution of ecto 5'-nucleotidase on Mycoplasma species associated with arthritis (PMID 11040429).
  - AMP + H2O => Adenosine + Phosphate; activated by Mg2+; rate law Michaelis-Menten; pH 8.5, 37 °C; Km(AMP) 6.3e-07 M, concentration(AMP) 1e-06 to 4e-05 M, concentration(Mg2+) 0.02 M
Phaseolus vulgaris: acid phosphatase (EC 3.1.3.2), P80366. Source: Binuclear metal centers in plant purple acid phosphatases: Fe-Mn in sweet potato and Fe-Zn in soybean (PMID 10510276).
  - H2O + AMP => Adenosine + Phosphate; cofactor Fe3+, Zn2+; kcat/Km(AMP) 200 M^-1 s^-1
Rattus norvegicus: 5'-nucleotidase (EC 3.1.3.5).
  - AMP + H2O => Phosphate + Adenosine; rate law Michaelis-Menten; pH 6.5, 37 °C; concentration(Na+) 0.5 M, Km(AMP) 0.014 M, concentration(Mg2+) 0.05 M, Vmax 0.0004117 mol s^-1 g^-1, concentration(AMP) 0 to 0.04 M
  - H2O + AMP => Adenosine + Phosphate; rate law Hill Cooperativity; pH 6.5, 37 °C; S_half(AMP) 0.025 M, concentration(Mg2+) 0.05 M, Hill coefficient(AMP) 1.8, concentration(AMP) 0 to 0.05 M, Vmax 0.0004117 mol s^-1 g^-1
  - H2O + AMP => Phosphate + Adenosine; rate law Hill Cooperativity; pH 6.5, 37 °C; S_half(AMP) 0.0055 M, Hill coefficient(AMP) 1, concentration(AMP) 0 to 0.05 M, Vmax 0.0004117 mol s^-1 g^-1, concentration(Mg2+) 0.05 M, concentration(ATP) 0.005 M
  - AMP + H2O => Adenosine + Phosphate; rate law Hill Cooperativity; pH 6.5, 37 °C; S_half(AMP) 0.04 M, concentration(AMP) 0 to 0.05 M, Hill coefficient(AMP) 2.4, concentration(Phosphate) 0.001 M, concentration(Mg2+) 0.05 M, Vmax 0.0004117 mol s^-1 g^-1
  - AMP + H2O => Phosphate + Adenosine; rate law Hill Cooperativity; pH 6.5, 37 °C; concentration(ATP) 0.005 M, concentration(AMP) 0 to 0.05 M, S_half(AMP) 0.008 M, Hill coefficient(AMP) 1, Vmax 0.0004117 mol s^-1 g^-1, concentration(Mg2+) 0.05 M, concentration(Na+) 0.5 M
  - AMP + H2O => Phosphate + Adenosine; rate law Michaelis-Menten; pH 6.5, 37 °C; Km(Mg2+) 0.002 M, Vmax 0.0004117 mol s^-1 g^-1, concentration(AMP) 0.045 M, concentration(Mg2+) 0 to 0.05 M, concentration(Na+) 0.5 M
  - AMP + H2O => Phosphate + Adenosine; rate law Michaelis-Menten; pH 6.5, 37 °C; concentration(Na+) 0.5 M, concentration(Co2+) 0 to 0.05 M, concentration(AMP) 0.045 M, Vmax 0.0001688 mol s^-1 g^-1, Km(Co2+) 0.0011 M
  - H2O + AMP => Phosphate + Adenosine; rate law Michaelis-Menten; pH 6.5, 37 °C; concentration(Mn2+) 0 to 0.003 M, Km(Mn2+) 0.00015 M, concentration(Na+) 0.5 M, concentration(AMP) 0.045 M, Vmax 4.533e-05 mol s^-1 g^-1
Rattus norvegicus: 5'-nucleotidase (EC 3.1.3.5). Source: Activity profiles of deoxynucleoside kinases and 5`-nucleotidases in cultured adipocytes and myoblastic cells: insights into mitochondrial toxicity of nucleoside analogs (PMID 15748706).
  - AMP + H2O => Adenosine + Phosphate; tissue myoblast cell line; concentration(AMP) 0.0002 M, concentration(Enzyme) 0.08 to 0.2 mg/ml, specific enz. activity 2.143e-08 ± 1.55e-09 mol s^-1 g^-1
Rattus norvegicus: 5'-nucleotidase (EC 3.1.3.5), Nt5c3b (Q6AYP7). Source: Purification and some properties of cytosol 5'-nucleotidase from rat liver (PMID 6260203).
  - H2O + AMP => Phosphate + Adenosine; tissue liver; activated by ADP, Mg2+; rate law Hill Cooperativity; pH 6.5, 37 °C; concentration(Mg2+) 0.05 M, concentration(ADP) 0.005 M, Hill coefficient(AMP) 1, concentration(AMP) 0 to 0.05 M, S_half(AMP) 0.012 M, Vmax 0.0004117 mol s^-1 g^-1